Pathway figure: Genetic and Epigenetic Interplay Define Disease Onset and Severity in Repeat Diseases
Paper: Genetic and Epigenetic Interplay Define Disease Onset and Severity in Repeat Diseases. Lise Barbé, et al. Front Aging Neurosci. 2022;14:750629. PMC9110800, F2
Candidate Homo sapiens genes, from OCR of the figure and alias matching: GC, CTCF, MSH2, MSH3
Candidate Mus musculus genes, from OCR of the figure and alias matching: nr, Gc, Ctcf, Msh2, Msh3

Caption: Hypothetical disease model of the role of the common epigenetic signature in repeat instability and disease phenotype. (A) Disease-causing nucleotide repeats typically have higher GC content, more CpG islands and more CTCF sites compared to non-disease-causing repeats in the genome. Typically, a TAD boundary will be present near disease-causing repeats. (B) Methylation near the nucleotide repeat results in increased repeat instability, potentially through a loss of CTCF binding, which is also associated with increased repeat instability. Additionally, the mismatch repair pathway, of which MSH2 and MSH3 are the main players at repeats, interacts with the hairpin structures formed at the repeat region and causes repeat instability. The close proximity of methylation and mismatch repair proteins to repeat regions could suggest that epigenetics and the mismatch repair machinery play a cooperative role regulating repeat instability.
